Pathway: glycerophospholipid metabolism
Organism: Corynebacterium diphtheriae (strain ATCC 700971 / NCTC 13129 / Biotype gravis)

Class: Membrane lipid metabolism

Member: Glycerol-3-phosphate dehydrogenase [NAD(P)+], gene gpsA (DIP1130), UniProt P61738, EC 1.1.1.94
  dihydroxyacetone phosphate + NADH + H(+) => sn-glycerol 3-phosphate + NAD(+) [RHEA:11092]
  dihydroxyacetone phosphate + NADPH + H(+) => sn-glycerol 3-phosphate + NADP(+) [RHEA:11096]
  Location: Cytoplasm
  Evidence for the pathway: by sequence model
